MNXR169621: reaction in the MetaNetX namespace

Reaction: 2-deoxy-D-ribose 5-phosphate (MNXM732594) + a purine nucleobase (MNXM79744) = a purine 2'-deoxyribonucleoside 5'-phosphate (MNXM742874) + H2O (WATER)
Mass and charge balanced.

The same reaction in each source database:
- Rhea 51132: a purine 2'-deoxyribonucleoside 5'-phosphate + H2O = a purine nucleobase + 2-deoxy-D-ribose 5-phosphate
